phosphate acyltransferase
Rhea reaction RHEA:42292 (part 1 of 2)

Enzyme classification: EC 2.3.1.274, phosphate acyltransferase
Equation: a fatty acyl-[ACP] + phosphate = an acyl phosphate + holo-[ACP]
Participants:
- a fatty acyl-[ACP]: GENERIC:14125; reactive part O-(S-fatty acylpantetheine-4'-phosphoryl)-L-serine residue (CHEBI:138651)
- phosphate [hydrogenphosphate]: CHEBI:43474; formula HO4P, charge -2; SMILES O=P([O-])([O-])O
- an acyl phosphate [acyl monophosphate(2−)]: CHEBI:59918; formula CO5PR, charge -2; SMILES *C(=O)OP(=O)([O-])[O-]
- holo-[ACP]: GENERIC:9685; reactive part O-(pantetheine-4'-phosphoryl)-L-serine residue (CHEBI:64479)
Reaction SMILES (left to right): *N[C@@H](COP(=O)([O-])OCC(C)(C)[C@@H](O)C(=O)NCCC(=O)NCCSC(*)=O)C(*)=O.O=P([O-])([O-])O>>*C(=O)OP(=O)([O-])[O-].*N[C@@H](COP(=O)([O-])OCC(C)(C)[C@@H](O)C(=O)NCCC(=O)NCCS)C(*)=O
Status: approved, chemically balanced.
Gene Ontology function: GO:0043811 phosphate:acyl-[acyl carrier protein] acyltransferase activity
Cross-references: EcoCyc RXN-9590; MetaCyc RXN-9590

Enzymes curated in Swiss-Prot (571 proteins, 571 organisms):
- Streptococcus pneumoniae (strain ATCC BAA-255 / R6): plsX, Phosphate acyltransferase (Q8DRN3; experimental; PMID:16949372)
- Acaryochloris marina (strain MBIC 11017): plsX, Phosphate acyltransferase (B0CE66; by sequence model)
- Acetivibrio thermocellus (strain ATCC 27405 / DSM 1237 / JCM 9322 / NBRC 103400 / NCIMB 10682 / NRRL B-4536 / VPI 7372) (Clostridium thermocellum): plsX, Phosphate acyltransferase (A3DDZ2; by sequence model)
- Acholeplasma laidlawii (strain PG-8A): plsX, Phosphate acyltransferase (A9NES3; by sequence model)
- Acidiphilium cryptum (strain JF-5): plsX, Phosphate acyltransferase (A5FV66; by sequence model)
- Acidobacterium capsulatum (strain ATCC 51196 / DSM 11244 / BCRC 80197 / JCM 7670 / NBRC 15755 / NCIMB 13165 / 161): plsX, Phosphate acyltransferase (C1F8B4; by sequence model)
- Acidovorax ebreus (strain TPSY) (Diaphorobacter sp. (strain TPSY)): plsX, Phosphate acyltransferase (B9MDR0; by sequence model)
- Acidovorax sp. (strain JS42): plsX, Phosphate acyltransferase (A1WAX9; by sequence model)
- Actinobacillus pleuropneumoniae serotype 5b (strain L20): plsX, Phosphate acyltransferase (A3N233; by sequence model)
- Actinobacillus succinogenes (strain ATCC 55618 / DSM 22257 / CCUG 43843 / 130Z): plsX, Phosphate acyltransferase (A6VQV3; by sequence model)
- Aeromonas hydrophila subsp. hydrophila (strain ATCC 7966 / DSM 30187 / BCRC 13018 / CCUG 14551 / JCM 1027 / KCTC 2358 / NCIMB 9240 / NCTC 8049): plsX, Phosphate acyltransferase (A0KKH1; by sequence model)
- Aeromonas salmonicida (strain A449): plsX, Phosphate acyltransferase (A4SMK2; by sequence model)
- Afipia carboxidovorans (strain ATCC 49405 / DSM 1227 / KCTC 32145 / OM5) (Oligotropha carboxidovorans): plsX, Phosphate acyltransferase (B6JGR6; by sequence model)
- Agrobacterium fabrum (strain C58 / ATCC 33970) (Agrobacterium tumefaciens (strain C58)): plsX, Phosphate acyltransferase (Q8UG63; by sequence model)
- Akkermansia muciniphila (strain ATCC BAA-835 / DSM 22959 / JCM 33894 / BCRC 81048 / CCUG 64013 / CIP 107961 / Muc): plsX, Phosphate acyltransferase (B2UMF9; by sequence model)
- Albidiferax ferrireducens (strain ATCC BAA-621 / DSM 15236 / T118) (Rhodoferax ferrireducens): plsX, Phosphate acyltransferase (Q21XP5; by sequence model)
- Alcanivorax borkumensis (strain ATCC 700651 / DSM 11573 / NCIMB 13689 / SK2): plsX, Phosphate acyltransferase (Q0VQN3; by sequence model)
- Aliarcobacter butzleri (strain RM4018) (Arcobacter butzleri): plsX, Phosphate acyltransferase (A8ERJ5; by sequence model)
- Aliivibrio fischeri (strain ATCC 700601 / ES114) (Vibrio fischeri): plsX, Phosphate acyltransferase (Q5E408; by sequence model)
- Aliivibrio fischeri (strain MJ11) (Vibrio fischeri): plsX, Phosphate acyltransferase (B5FG42; by sequence model)
- Aliivibrio salmonicida (strain LFI1238) (Vibrio salmonicida (strain LFI1238)): plsX, Phosphate acyltransferase (B6EIZ7; by sequence model)
- Alkalilimnicola ehrlichii (strain ATCC BAA-1101 / DSM 17681 / MLHE-1): plsX, Phosphate acyltransferase (Q0A8R4; by sequence model)
- Alkaliphilus metalliredigens (strain QYMF): plsX, Phosphate acyltransferase (A6TRU2; by sequence model)
- Alkaliphilus oremlandii (strain OhILAs) (Clostridium oremlandii (strain OhILAs)): plsX, Phosphate acyltransferase (A8MHA8; by sequence model)
- Anaeromyxobacter dehalogenans (strain 2CP-C): plsX, Phosphate acyltransferase (Q2ILJ2; by sequence model)
- Anaeromyxobacter dehalogenans (strain ATCC BAA-258 / DSM 21875 / 2CP-1): plsX, Phosphate acyltransferase (B8JEX6; by sequence model)
- Anaeromyxobacter sp. (strain Fw109-5): plsX, Phosphate acyltransferase (A7HDZ5; by sequence model)
- Anaeromyxobacter sp. (strain K): plsX, Phosphate acyltransferase (B4UIN4; by sequence model)
- Anaplasma marginale (strain Florida): plsX, Phosphate acyltransferase (B9KJ29; by sequence model)
- Anaplasma marginale (strain St. Maries): plsX, Phosphate acyltransferase (Q5PA97; by sequence model)
- Anaplasma phagocytophilum (strain HZ): plsX, Phosphate acyltransferase (Q2GL23; by sequence model)
- Anoxybacillus flavithermus (strain DSM 21510 / WK1): plsX, Phosphate acyltransferase (B7GGF3; by sequence model)
- Aquifex aeolicus (strain VF5): plsX, Phosphate acyltransferase (O67186; by sequence model)
- Aromatoleum aromaticum (strain DSM 19018 / LMG 30748 / EbN1) (Azoarcus sp. (strain EbN1)): plsX, Phosphate acyltransferase (Q5P0D7; by sequence model)
- Aster yellows witches'-broom phytoplasma (strain AYWB): plsX, Phosphate acyltransferase (Q2NJY4; by sequence model)
- Azoarcus olearius: plsX, Phosphate acyltransferase (A1K5Y4; by sequence model)
- Azorhizobium caulinodans (strain ATCC 43989 / DSM 5975 / JCM 20966 / LMG 6465 / NBRC 14845 / NCIMB 13405 / ORS 571): plsX, Phosphate acyltransferase (A8I5L3; by sequence model)
- Bacillus anthracis: plsX, Phosphate acyltransferase (Q81WI5; by sequence model)
- Bacillus anthracis (strain A0248): plsX, Phosphate acyltransferase (C3P624; by sequence model)
- Bacillus anthracis (strain CDC 684 / NRRL 3495): plsX, Phosphate acyltransferase (C3L774; by sequence model)
- Bacillus cereus (strain 03BB102): plsX, Phosphate acyltransferase (C1EP77; by sequence model)
- Bacillus cereus (strain AH187): plsX, Phosphate acyltransferase (B7HLI6; by sequence model)
- Bacillus cereus (strain AH820): plsX, Phosphate acyltransferase (B7JJU0; by sequence model)
- Bacillus cereus (strain ATCC 10987 / NRS 248): plsX, Phosphate acyltransferase (Q732L7; by sequence model)
- Bacillus cereus (strain ATCC 14579 / DSM 31 / CCUG 7414 / JCM 2152 / NBRC 15305 / NCIMB 9373 / NCTC 2599 / NRRL B-3711): plsX, Phosphate acyltransferase (Q819V4; by sequence model)
- Bacillus cereus (strain B4264): plsX, Phosphate acyltransferase (B7HDX6; by sequence model)
- Bacillus cereus (strain G9842): plsX, Phosphate acyltransferase (B7IUL2; by sequence model)
- Bacillus cereus (strain ZK / E33L): plsX, Phosphate acyltransferase (Q636H3; by sequence model)
- Bacillus cytotoxicus (strain DSM 22905 / CIP 110041 / 391-98 / NVH 391-98): plsX, Phosphate acyltransferase (A7GRI3; by sequence model)
- Bacillus licheniformis (strain ATCC 14580 / DSM 13 / JCM 2505 / CCUG 7422 / NBRC 12200 / NCIMB 9375 / NCTC 10341 / NRRL NRS-1264 / Gibson 46): plsX, Phosphate acyltransferase (Q65JQ9; by sequence model)
- Bacillus mycoides (strain KBAB4) (Bacillus weihenstephanensis): plsX, Phosphate acyltransferase (A9VT91; by sequence model)
- Bacillus pumilus (strain SAFR-032): plsX, Phosphate acyltransferase (A8FD54; by sequence model)
- Bacillus subtilis (strain 168): plsX, Phosphate acyltransferase (P71018; by sequence model)
- Bacillus thuringiensis (strain Al Hakam): plsX, Phosphate acyltransferase (A0RHM6; by sequence model)
- Bacillus thuringiensis subsp. konkukian (strain 97-27): plsX, Phosphate acyltransferase (Q6HEW2; by sequence model)
- Bacillus velezensis (strain DSM 23117 / BGSC 10A6 / LMG 26770 / FZB42) (Bacillus amyloliquefaciens subsp. plantarum): plsX, Phosphate acyltransferase (A7Z4K9; by sequence model)
- Bartonella bacilliformis (strain ATCC 35685 / KC583 / Herrer 020/F12,63): plsX, Phosphate acyltransferase (A1USI8; by sequence model)
- Bartonella henselae (strain ATCC 49882 / DSM 28221 / CCUG 30454 / Houston 1) (Rochalimaea henselae): plsX, Phosphate acyltransferase (Q6G3K5; by sequence model)
- Bartonella quintana (strain Toulouse) (Rochalimaea quintana): plsX, Phosphate acyltransferase (Q6G001; by sequence model)
- Bartonella tribocorum (strain DSM 28219 / CCUG 45778 / CIP 105476 / IBS 506): plsX, Phosphate acyltransferase (A9IVB5; by sequence model)
- Beijerinckia indica subsp. indica (strain ATCC 9039 / DSM 1715 / NCIMB 8712): plsX, Phosphate acyltransferase (B2IEJ5; by sequence model)
- Blochmanniella floridana: plsX, Phosphate acyltransferase (Q7VR17; by sequence model)
- Blochmanniella pennsylvanica (strain BPEN): plsX, Phosphate acyltransferase (Q492Q3; by sequence model)
- Bordetella bronchiseptica (strain ATCC BAA-588 / NCTC 13252 / RB50) (Alcaligenes bronchisepticus): plsX, Phosphate acyltransferase (Q7WD19; by sequence model)
- Bordetella parapertussis (strain 12822 / ATCC BAA-587 / NCTC 13253): plsX, Phosphate acyltransferase (Q7W5I3; by sequence model)
- Bordetella pertussis (strain Tohama I / ATCC BAA-589 / NCTC 13251): plsX, Phosphate acyltransferase (Q7VW28; by sequence model)
- Bordetella petrii (strain ATCC BAA-461 / DSM 12804 / CCUG 43448 / CIP 107267 / Se-1111R): plsX, Phosphate acyltransferase (A9IIH2; by sequence model)
- Brachyspira hyodysenteriae (strain ATCC 49526 / WA1): plsX, Phosphate acyltransferase (C0R200; by sequence model)
- Bradyrhizobium diazoefficiens (strain JCM 10833 / BCRC 13528 / IAM 13628 / NBRC 14792 / USDA 110): plsX, Phosphate acyltransferase (Q89K88; by sequence model)
- Bradyrhizobium sp. (strain BTAi1 / ATCC BAA-1182): plsX, Phosphate acyltransferase (A5EKG6; by sequence model)
- Bradyrhizobium sp. (strain ORS 278): plsX, Phosphate acyltransferase (A4YW85; by sequence model)
- Brevibacillus brevis (strain 47 / JCM 6285 / NBRC 100599): plsX, Phosphate acyltransferase (C0ZFP6; by sequence model)
- Brucella abortus (strain 2308): plsX, Phosphate acyltransferase (Q2YNC0; by sequence model)
- Brucella abortus (strain S19): plsX, Phosphate acyltransferase (B2S523; by sequence model)
- Brucella abortus biovar 1 (strain 9-941): plsX, Phosphate acyltransferase (Q57DX5; by sequence model)
- Brucella anthropi (strain ATCC 49188 / DSM 6882 / CCUG 24695 / JCM 21032 / LMG 3331 / NBRC 15819 / NCTC 12168 / Alc 37) (Ochrobactrum anthropi): plsX, Phosphate acyltransferase (A6X1X9; by sequence model)
- Brucella canis (strain ATCC 23365 / NCTC 10854 / RM-666): plsX, Phosphate acyltransferase (A9MAF5; by sequence model)
- Brucella melitensis biotype 1 (strain ATCC 23456 / CCUG 17765 / NCTC 10094 / 16M): plsX, Phosphate acyltransferase (Q8YGH8; by sequence model)
- Brucella melitensis biotype 2 (strain ATCC 23457): plsX, Phosphate acyltransferase (C0RIB2; by sequence model)
- Brucella ovis (strain ATCC 25840 / 63/290 / NCTC 10512): plsX, Phosphate acyltransferase (A5VPV7; by sequence model)
- Brucella suis (strain ATCC 23445 / NCTC 10510): plsX, Phosphate acyltransferase (B0CLA1; by sequence model)
- Brucella suis biovar 1 (strain 1330): plsX, Phosphate acyltransferase (Q8G1E1; by sequence model)
- Burkholderia ambifaria (strain ATCC BAA-244 / DSM 16087 / CCUG 44356 / LMG 19182 / AMMD) (Burkholderia cepacia (strain AMMD)): plsX, Phosphate acyltransferase (Q0BH18; by sequence model)
- Burkholderia ambifaria (strain MC40-6): plsX, Phosphate acyltransferase (B1YVL0; by sequence model)
- Burkholderia cenocepacia (strain HI2424): plsX, Phosphate acyltransferase (A0K5U5; by sequence model)
- Burkholderia lata (strain ATCC 17760 / DSM 23089 / LMG 22485 / NCIMB 9086 / R18194 / 383): plsX, Phosphate acyltransferase (Q39I87; by sequence model)
- Burkholderia mallei (strain ATCC 23344): plsX, Phosphate acyltransferase (Q62LU3; by sequence model)
- Burkholderia mallei (strain NCTC 10229): plsX, Phosphate acyltransferase (A2S9Y1; by sequence model)
- Burkholderia mallei (strain NCTC 10247): plsX, Phosphate acyltransferase (A3MM56; by sequence model)
- Burkholderia mallei (strain SAVP1): plsX, Phosphate acyltransferase (A1V6D1; by sequence model)
- Burkholderia multivorans (strain ATCC 17616 / 249): plsX, Phosphate acyltransferase (A9ADF2; by sequence model)
- Burkholderia orbicola (strain AU 1054): plsX, Phosphate acyltransferase (Q1BXV5; by sequence model)
- Burkholderia orbicola (strain MC0-3): plsX, Phosphate acyltransferase (B1JY99; by sequence model)
- Burkholderia pseudomallei (strain 1106a): plsX, Phosphate acyltransferase (A3NXN0; by sequence model)
- Burkholderia pseudomallei (strain 1710b): plsX, Phosphate acyltransferase (Q3JQ64; by sequence model)
- Burkholderia pseudomallei (strain 668): plsX, Phosphate acyltransferase (A3NBU3; by sequence model)
- Burkholderia pseudomallei (strain K96243): plsX, Phosphate acyltransferase (Q63S82; by sequence model)
- Burkholderia thailandensis (strain ATCC 700388 / DSM 13276 / CCUG 48851 / CIP 106301 / E264): plsX, Phosphate acyltransferase (Q2SXU8; by sequence model)
- Burkholderia vietnamiensis (strain G4 / LMG 22486) (Burkholderia cepacia (strain R1808)): plsX, Phosphate acyltransferase (A4JCP7; by sequence model)
- Caldanaerobacter subterraneus subsp. tengcongensis (strain DSM 15242 / JCM 11007 / NBRC 100824 / MB4) (Thermoanaerobacter tengcongensis): plsX, Phosphate acyltransferase (Q8R9V6; by sequence model)
- Caldicellulosiruptor bescii (strain ATCC BAA-1888 / DSM 6725 / KCTC 15123 / Z-1320) (Anaerocellum thermophilum): plsX, Phosphate acyltransferase (B9MRF0; by sequence model)
- Caldicellulosiruptor saccharolyticus (strain ATCC 43494 / DSM 8903 / Tp8T 6331): plsX, Phosphate acyltransferase (A4XJV9; by sequence model)
- Campylobacter concisus (strain 13826): plsX, Phosphate acyltransferase (A7ZC02; by sequence model)
- Campylobacter curvus (strain 525.92): plsX, Phosphate acyltransferase (A7H053; by sequence model)
- Campylobacter fetus subsp. fetus (strain 82-40): plsX, Phosphate acyltransferase (A0RMK7; by sequence model)
- Campylobacter hominis (strain ATCC BAA-381 / DSM 21671 / CCUG 45161 / LMG 19568 / NCTC 13146 / CH001A): plsX, Phosphate acyltransferase (A7I3D5; by sequence model)
- Campylobacter jejuni (strain RM1221): plsX, Phosphate acyltransferase (Q5HWE2; by sequence model)
- Campylobacter jejuni subsp. doylei (strain ATCC BAA-1458 / RM4099 / 269.97): plsX, Phosphate acyltransferase (A7H540; by sequence model)
- Campylobacter jejuni subsp. jejuni serotype O:2 (strain ATCC 700819 / NCTC 11168): plsX, Phosphate acyltransferase (Q9PIH0; by sequence model)
- Campylobacter jejuni subsp. jejuni serotype O:23/36 (strain 81-176): plsX, Phosphate acyltransferase (A1VY48; by sequence model)
- Campylobacter jejuni subsp. jejuni serotype O:6 (strain 81116 / NCTC 11828): plsX, Phosphate acyltransferase (A8FKB8; by sequence model)
- Campylobacter lari (strain RM2100 / D67 / ATCC BAA-1060): plsX, Phosphate acyltransferase (B9KDL4; by sequence model)
- Carboxydothermus hydrogenoformans (strain ATCC BAA-161 / DSM 6008 / Z-2901): plsX, Phosphate acyltransferase (Q3AC51; by sequence model)
- Caulobacter vibrioides (strain ATCC 19089 / CIP 103742 / CB 15) (Caulobacter crescentus): plsX, Phosphate acyltransferase (Q9A8I5; by sequence model)
- Cellvibrio japonicus (strain Ueda107) (Pseudomonas fluorescens subsp. cellulosa): plsX, Phosphate acyltransferase (B3PEU9; by sequence model)
- Cereibacter sphaeroides (strain ATCC 17023 / DSM 158 / JCM 6121 / CCUG 31486 / LMG 2827 / NBRC 12203 / NCIMB 8253 / ATH 2.4.1.) (Rhodobacter sphaeroides): plsX, Phosphate acyltransferase (Q3J364; by sequence model)
- Cereibacter sphaeroides (strain ATCC 17025 / ATH 2.4.3) (Rhodobacter sphaeroides): plsX, Phosphate acyltransferase (A4WTT8; by sequence model)
- Cereibacter sphaeroides (strain ATCC 17029 / ATH 2.4.9) (Rhodobacter sphaeroides): plsX, Phosphate acyltransferase (A3PJ65; by sequence model)
- Cereibacter sphaeroides (strain KD131 / KCTC 12085) (Rhodobacter sphaeroides): plsX, Phosphate acyltransferase (B9KR58; by sequence model)
- Chelativorans sp. (strain BNC1): plsX, Phosphate acyltransferase (Q11J84; by sequence model)
- Chlamydia abortus (strain DSM 27085 / S26/3) (Chlamydophila abortus): plsX, Phosphate acyltransferase (Q5L575; by sequence model)
- Chlamydia caviae (strain ATCC VR-813 / DSM 19441 / 03DC25 / GPIC) (Chlamydophila caviae): plsX, Phosphate acyltransferase (Q821X8; by sequence model)
- Chlamydia felis (strain Fe/C-56) (Chlamydophila felis): plsX, Phosphate acyltransferase (Q255Q8; by sequence model)
- Chlamydia muridarum (strain MoPn / Nigg): plsX, Phosphate acyltransferase (Q9PLB1; by sequence model)
- Chlamydia pneumoniae (Chlamydophila pneumoniae): plsX, Phosphate acyltransferase (Q9Z6U6; by sequence model)
- Chlamydia trachomatis serovar A (strain ATCC VR-571B / DSM 19440 / HAR-13): plsX, Phosphate acyltransferase (Q3KKN0; by sequence model)
- Chlamydia trachomatis serovar D (strain ATCC VR-885 / DSM 19411 / UW-3/Cx): plsX, Phosphate acyltransferase (O84817; by sequence model)
- Chlamydia trachomatis serovar L2 (strain ATCC VR-902B / DSM 19102 / 434/Bu): plsX, Phosphate acyltransferase (B0B939; by sequence model)
- Chlamydia trachomatis serovar L2b (strain UCH-1/proctitis): plsX, Phosphate acyltransferase (B0BAR8; by sequence model)
- Chlorobaculum parvum (strain DSM 263 / NCIMB 8327) (Chlorobium vibrioforme subsp. thiosulfatophilum): plsX, Phosphate acyltransferase (B3QRN8; by sequence model)
- Chlorobaculum tepidum (strain ATCC 49652 / DSM 12025 / NBRC 103806 / TLS) (Chlorobium tepidum): plsX, Phosphate acyltransferase (Q8KAP3; by sequence model)
- Chromobacterium violaceum (strain ATCC 12472 / DSM 30191 / JCM 1249 / CCUG 213 / NBRC 12614 / NCIMB 9131 / NCTC 9757 / MK): plsX, Phosphate acyltransferase (Q7NSK6; by sequence model)
- Chromohalobacter israelensis (strain ATCC BAA-138 / DSM 3043 / CIP 106854 / NCIMB 13768 / 1H11) (Chromohalobacter salexigens): plsX, Phosphate acyltransferase (Q1QX56; by sequence model)
- Citrifermentans bemidjiense (strain ATCC BAA-1014 / DSM 16622 / JCM 12645 / Bem) (Geobacter bemidjiensis): plsX, Phosphate acyltransferase (B5E8U7; by sequence model)
- Citrobacter koseri (strain ATCC BAA-895 / CDC 4225-83 / SGSC4696): plsX, Phosphate acyltransferase (A8AHY2; by sequence model)
- Clostridioides difficile (strain 630) (Peptoclostridium difficile): plsX, Phosphate acyltransferase (Q18B41; by sequence model)
- Clostridium acetobutylicum (strain ATCC 824 / DSM 792 / JCM 1419 / IAM 19013 / LMG 5710 / NBRC 13948 / NRRL B-527 / VKM B-1787 / 2291 / W): plsX, Phosphate acyltransferase (Q97IA6; by sequence model)
- Clostridium beijerinckii (strain ATCC 51743 / NCIMB 8052) (Clostridium acetobutylicum): plsX, Phosphate acyltransferase (A6LSM0; by sequence model)
- Clostridium botulinum (strain 657 / Type Ba4): plsX, Phosphate acyltransferase (C3L0F4; by sequence model)
- Clostridium botulinum (strain ATCC 19397 / Type A): plsX, Phosphate acyltransferase (A7FW21; by sequence model)
- Clostridium botulinum (strain Alaska E43 / Type E3): plsX, Phosphate acyltransferase (B2V4D4; by sequence model)
- Clostridium botulinum (strain Eklund 17B / Type B): plsX, Phosphate acyltransferase (B2TJ20; by sequence model)
- Clostridium botulinum (strain Kyoto / Type A2): plsX, Phosphate acyltransferase (C1FSM7; by sequence model)
- Clostridium botulinum (strain Langeland / NCTC 10281 / Type F): plsX, Phosphate acyltransferase (A7GG45; by sequence model)
- Clostridium botulinum (strain Loch Maree / Type A3): plsX, Phosphate acyltransferase (B1KWP6; by sequence model)
- Clostridium botulinum (strain Okra / Type B1): plsX, Phosphate acyltransferase (B1II87; by sequence model)
- Clostridium kluyveri (strain ATCC 8527 / DSM 555 / NBRC 12016 / NCIMB 10680 / K1): plsX, Phosphate acyltransferase (A5N805; by sequence model)
- Clostridium kluyveri (strain NBRC 12016): plsX, Phosphate acyltransferase (B9E1G6; by sequence model)
- Clostridium novyi (strain NT): plsX, Phosphate acyltransferase (A0Q0Z2; by sequence model)
- Clostridium perfringens (strain 13 / Type A): plsX, Putative phosphate acyltransferase (Q8XJN6; by sequence model)
- Clostridium perfringens (strain ATCC 13124 / DSM 756 / JCM 1290 / NCIMB 6125 / NCTC 8237 / Type A): plsX, Phosphate acyltransferase (Q0TPN3; by sequence model)
- Clostridium perfringens (strain SM101 / Type A): plsX, Phosphate acyltransferase (Q0SSA0; by sequence model)
- Clostridium tetani (strain Massachusetts / E88): plsX, Phosphate acyltransferase (Q895N0; by sequence model)
- Colwellia psychrerythraea (strain 34H / ATCC BAA-681) (Vibrio psychroerythus): plsX, Phosphate acyltransferase (Q482K2; by sequence model)
- Coxiella burnetii (strain CbuG_Q212) (Coxiella burnetii (strain Q212)): plsX, Phosphate acyltransferase (B6J1I7; by sequence model)
- Coxiella burnetii (strain CbuK_Q154) (Coxiella burnetii (strain Q154)): plsX, Phosphate acyltransferase (B6J8E6; by sequence model)
- Coxiella burnetii (strain Dugway 5J108-111): plsX, Phosphate acyltransferase (A9KEA2; by sequence model)
- Coxiella burnetii (strain RSA 331 / Henzerling II): plsX, Phosphate acyltransferase (A9NBY2; by sequence model)
- Coxiella burnetii (strain RSA 493 / Nine Mile phase I): plsX, Phosphate acyltransferase (Q83E40; by sequence model)
- Crocosphaera subtropica (strain ATCC 51142 / BH68) (Cyanothece sp. (strain ATCC 51142)): plsX, Phosphate acyltransferase (B1WXU8; by sequence model)
- Cronobacter sakazakii (strain ATCC BAA-894) (Enterobacter sakazakii): plsX, Phosphate acyltransferase (A7MFQ5; by sequence model)
- Cupriavidus metallidurans (strain ATCC 43123 / DSM 2839 / NBRC 102507 / CH34) (Ralstonia metallidurans): plsX, Phosphate acyltransferase (Q1LKL8; by sequence model)
- Cupriavidus necator (strain ATCC 17699 / DSM 428 / KCTC 22496 / NCIMB 10442 / H16 / Stanier 337) (Ralstonia eutropha): plsX, Phosphate acyltransferase (Q0K8L8; by sequence model)
- Cupriavidus pinatubonensis (strain JMP 134 / LMG 1197) (Cupriavidus necator (strain JMP 134)): plsX, Phosphate acyltransferase (Q46Z04; by sequence model)
- Cupriavidus taiwanensis (strain DSM 17343 / BCRC 17206 / CCUG 44338 / CIP 107171 / LMG 19424 / R1) (Ralstonia taiwanensis (strain LMG 19424)): plsX, Phosphate acyltransferase (B3R214; by sequence model)
- Cyanothece sp. (strain PCC 7425 / ATCC 29141): plsX, Phosphate acyltransferase (B8HY55; by sequence model)
- Cytophaga hutchinsonii (strain ATCC 33406 / DSM 1761 / CIP 103989 / NBRC 15051 / NCIMB 9469 / D465): plsX, Phosphate acyltransferase (Q11UM2; by sequence model)
- Dechloromonas aromatica (strain RCB): plsX, Phosphate acyltransferase (Q47EH2; by sequence model)
- Dehalococcoides mccartyi (strain ATCC BAA-2100 / JCM 16839 / KCTC 5957 / BAV1): plsX, Phosphate acyltransferase (A5FRR6; by sequence model)
- Dehalococcoides mccartyi (strain ATCC BAA-2266 / KCTC 15142 / 195) (Dehalococcoides ethenogenes (strain 195)): plsX, Phosphate acyltransferase (Q3Z912; by sequence model)
- Dehalococcoides mccartyi (strain CBDB1): plsX, Phosphate acyltransferase (Q3ZZV6; by sequence model)
- Deinococcus geothermalis (strain DSM 11300 / CIP 105573 / AG-3a): plsX, Phosphate acyltransferase (Q1IXA5; by sequence model)
- Deinococcus radiodurans (strain ATCC 13939 / DSM 20539 / JCM 16871 / CCUG 27074 / LMG 4051 / NBRC 15346 / NCIMB 9279 / VKM B-1422 / R1): plsX, Phosphate acyltransferase (Q46578; by sequence model)
- Delftia acidovorans (strain DSM 14801 / SPH-1): plsX, Phosphate acyltransferase (A9BNK7; by sequence model)
- Desulfitobacterium hafniense (strain DSM 10664 / DCB-2): plsX, Phosphate acyltransferase (B8FRS7; by sequence model)
- Desulfitobacterium hafniense (strain Y51): plsX, Phosphate acyltransferase (Q24U39; by sequence model)
- Desulforamulus reducens (strain ATCC BAA-1160 / DSM 100696 / MI-1) (Desulfotomaculum reducens): plsX, Phosphate acyltransferase (A4J690; by sequence model)
- Desulforudis audaxviator (strain MP104C): plsX, Phosphate acyltransferase (B1I2E9; by sequence model)
- Dichelobacter nodosus (strain VCS1703A): plsX, Phosphate acyltransferase (A5EXD6; by sequence model)
- Dictyoglomus thermophilum (strain ATCC 35947 / DSM 3960 / H-6-12): plsX, Phosphate acyltransferase (B5YF54; by sequence model)
- Dictyoglomus turgidum (strain DSM 6724 / Z-1310): plsX, Phosphate acyltransferase (B8E0Y4; by sequence model)
- Dinoroseobacter shibae (strain DSM 16493 / NCIMB 14021 / DFL 12): plsX, Phosphate acyltransferase (A8LLT3; by sequence model)
- Ectopseudomonas mendocina (strain ymp) (Pseudomonas mendocina): plsX, Phosphate acyltransferase (A4XSS4; by sequence model)
- Ehrlichia canis (strain Jake): plsX, Phosphate acyltransferase (Q3YRP6; by sequence model)
- Ehrlichia chaffeensis (strain ATCC CRL-10679 / Arkansas): plsX, Phosphate acyltransferase (Q2GH18; by sequence model)
- Ehrlichia ruminantium (strain Gardel): plsX, Phosphate acyltransferase (Q5FFT4; by sequence model)
- Ehrlichia sennetsu (strain ATCC VR-367 / Miyayama) (Neorickettsia sennetsu): plsX, Phosphate acyltransferase (Q2GDD6; by sequence model)
- Elusimicrobium minutum (strain Pei191): plsX, Phosphate acyltransferase (B2KC86; by sequence model)
- Endomicrobium trichonymphae: plsX, Phosphate acyltransferase (B1H0Q6; by sequence model)
- Enterobacter sp. (strain 638): plsX, Phosphate acyltransferase (A4W9A4; by sequence model)
- Enterococcus faecalis (strain ATCC 700802 / V583): plsX, Phosphate acyltransferase (Q82ZE8; by sequence model)
- Erwinia tasmaniensis (strain DSM 17950 / CFBP 7177 / CIP 109463 / NCPPB 4357 / Et1/99): plsX, Phosphate acyltransferase (B2VDK8; by sequence model)
- Erythrobacter litoralis (strain HTCC2594): plsX, Phosphate acyltransferase (Q2N924; by sequence model)
- Escherichia coli (strain 55989 / EAEC): plsX, Phosphate acyltransferase (B7LG23; by sequence model)
- Escherichia coli (strain ATCC 8739 / DSM 1576 / NBRC 3972 / NCIMB 8545 / WDCM 00012 / Crooks): plsX, Phosphate acyltransferase (B1IV13; by sequence model)
- Escherichia coli (strain K12 / DH10B): plsX, Phosphate acyltransferase (B1XA00; by sequence model)
- Escherichia coli (strain K12 / MC4100 / BW2952): plsX, Phosphate acyltransferase (C4ZS30; by sequence model)
- Escherichia coli (strain K12): plsX, Phosphate acyltransferase (P27247; by sequence model)
- Escherichia coli (strain SMS-3-5 / SECEC): plsX, Phosphate acyltransferase (B1LI55; by sequence model)
- Escherichia coli (strain UTI89 / UPEC): plsX, Phosphate acyltransferase (Q1RD67; by sequence model)
- Escherichia coli O139:H28 (strain E24377A / ETEC): plsX, Phosphate acyltransferase (A7ZKJ3; by sequence model)
- Escherichia coli O157:H7: plsX, Phosphate acyltransferase (P65737; by sequence model)
- Escherichia coli O157:H7 (strain EC4115 / EHEC): plsX, Phosphate acyltransferase (B5YVV8; by sequence model)
- Escherichia coli O17:K52:H18 (strain UMN026 / ExPEC): plsX, Phosphate acyltransferase (B7NAW6; by sequence model)
- Escherichia coli O1:K1 / APEC: plsX, Phosphate acyltransferase (A1A9Y4; by sequence model)
- Escherichia coli O45:K1 (strain S88 / ExPEC): plsX, Phosphate acyltransferase (B7MJ77; by sequence model)
- Escherichia coli O6:H1 (strain CFT073 / ATCC 700928 / UPEC): plsX, Phosphate acyltransferase (P65736; by sequence model)
- Escherichia coli O6:K15:H31 (strain 536 / UPEC): plsX, Phosphate acyltransferase (Q0TIY4; by sequence model)
- Escherichia coli O7:K1 (strain IAI39 / ExPEC): plsX, Phosphate acyltransferase (B7NKJ0; by sequence model)
- Escherichia coli O8 (strain IAI1): plsX, Phosphate acyltransferase (B7LX24; by sequence model)
- Escherichia coli O81 (strain ED1a): plsX, Phosphate acyltransferase (B7MTM0; by sequence model)
- Escherichia coli O9:H4 (strain HS): plsX, Phosphate acyltransferase (A7ZZ47; by sequence model)
- Escherichia fergusonii (strain ATCC 35469 / DSM 13698 / CCUG 18766 / IAM 14443 / JCM 21226 / LMG 7866 / NBRC 102419 / NCTC 12128 / CDC 0568-73): plsX, Phosphate acyltransferase (B7LT48; by sequence model)
- Exiguobacterium artemiae (strain DSM 17290 / CCUG 55495 / CIP 109462 / JCM 13490 / 255-15) (Exiguobacterium sibiricum): plsX, Phosphate acyltransferase (B1YIN6; by sequence model)
- Exiguobacterium sp. (strain ATCC BAA-1283 / AT1b): plsX, Phosphate acyltransferase (C4L5Z1; by sequence model)
- Fervidobacterium nodosum (strain ATCC 35602 / DSM 5306 / Rt17-B1): plsX, Phosphate acyltransferase (A7HLA7; by sequence model)
- Finegoldia magna (strain ATCC 29328 / DSM 20472 / WAL 2508) (Peptostreptococcus magnus): plsX, Phosphate acyltransferase (B0S1M8; by sequence model)
- Francisella philomiragia subsp. philomiragia (strain ATCC 25017 / CCUG 19701 / FSC 153 / O#319-036): plsX, Phosphate acyltransferase (B0TY16; by sequence model)
- Francisella tularensis subsp. holarctica (strain FTNF002-00 / FTA): plsX, Phosphate acyltransferase (A7NCH8; by sequence model)
- Francisella tularensis subsp. holarctica (strain LVS): plsX, Phosphate acyltransferase (Q2A374; by sequence model)
- Francisella tularensis subsp. holarctica (strain OSU18): plsX, Phosphate acyltransferase (Q0BLP7; by sequence model)
- Francisella tularensis subsp. mediasiatica (strain FSC147): plsX, Phosphate acyltransferase (B2SFU3; by sequence model)
- Francisella tularensis subsp. novicida (strain ATCC 15482 / CCUG 33449 / U112): plsX, Phosphate acyltransferase (A0Q7J6; by sequence model)
- Francisella tularensis subsp. tularensis (strain FSC 198): plsX, Phosphate acyltransferase (Q14GM4; by sequence model)
- Francisella tularensis subsp. tularensis (strain SCHU S4 / Schu 4): plsX, Phosphate acyltransferase (Q5NF71; by sequence model)
- Francisella tularensis subsp. tularensis (strain WY96-3418): plsX, Phosphate acyltransferase (A4IWY2; by sequence model)
- Fusobacterium nucleatum subsp. nucleatum (strain ATCC 25586 / DSM 15643 / BCRC 10681 / CIP 101130 / JCM 8532 / KCTC 2640 / LMG 13131 / VPI 4355): plsX, Phosphate acyltransferase (Q8RGX8; by sequence model)
- Geobacillus kaustophilus (strain HTA426): plsX, Phosphate acyltransferase (Q5L0Q7; by sequence model)
- Geobacillus sp. (strain WCH70): plsX, Phosphate acyltransferase (C5D8T2; by sequence model)
- Geobacillus thermodenitrificans (strain NG80-2): plsX, Phosphate acyltransferase (A4IM63; by sequence model)
- Geobacter metallireducens (strain ATCC 53774 / DSM 7210 / GS-15): plsX, Phosphate acyltransferase (Q39V94; by sequence model)
- Geobacter sp. (strain M21): plsX, Phosphate acyltransferase (C6E341; by sequence model)
- Geobacter sulfurreducens (strain ATCC 51573 / DSM 12127 / PCA): plsX, Phosphate acyltransferase (Q74CS2; by sequence model)
- Geotalea daltonii (strain DSM 22248 / JCM 15807 / FRC-32) (Geobacter daltonii): plsX, Phosphate acyltransferase (B9M0V8; by sequence model)
- Geotalea uraniireducens (strain Rf4) (Geobacter uraniireducens): plsX, Phosphate acyltransferase (A5GF59; by sequence model)
- Gloeobacter violaceus (strain ATCC 29082 / PCC 7421): plsX, Phosphate acyltransferase (Q7NMG6; by sequence model)
- Gloeothece citriformis (strain PCC 7424) (Cyanothece sp. (strain PCC 7424)): plsX, Phosphate acyltransferase (B7KJP7; by sequence model)
- Gluconacetobacter diazotrophicus (strain ATCC 49037 / DSM 5601 / CCUG 37298 / CIP 103539 / LMG 7603 / PAl5): plsX, Phosphate acyltransferase (A9HS30; by sequence model)
- Gluconobacter oxydans (strain 621H) (Gluconobacter suboxydans): plsX, Phosphate acyltransferase (Q5FUN6; by sequence model)
- Granulibacter bethesdensis (strain ATCC BAA-1260 / CGDNIH1): plsX, Phosphate acyltransferase (Q0BTE1; by sequence model)
- Haemophilus ducreyi (strain 35000HP / ATCC 700724): plsX, Phosphate acyltransferase (Q7VN19; by sequence model)
- Halalkalibacterium halodurans (strain ATCC BAA-125 / DSM 18197 / FERM 7344 / JCM 9153 / C-125) (Bacillus halodurans): plsX, Phosphate acyltransferase (Q9KA01; by sequence model)
- Halorhodospira halophila (strain DSM 244 / SL1) (Ectothiorhodospira halophila (strain DSM 244 / SL1)): plsX, Phosphate acyltransferase (A1WWE9; by sequence model)
- Halothermothrix orenii (strain H 168 / OCM 544 / DSM 9562): plsX, Phosphate acyltransferase (B8CWW2; by sequence model)
- Helicobacter acinonychis (strain Sheeba): plsX, Phosphate acyltransferase (Q17YQ3; by sequence model)
- Helicobacter hepaticus (strain ATCC 51449 / 3B1): plsX, Phosphate acyltransferase (Q7VIC6; by sequence model)
- Helicobacter pylori (strain ATCC 700392 / 26695) (Campylobacter pylori): plsX, Phosphate acyltransferase (O24993; by sequence model)
- Helicobacter pylori (strain DSM 105292 / G27): plsX, Phosphate acyltransferase (B5Z9X1; by sequence model)
- Helicobacter pylori (strain HPAG1): plsX, Phosphate acyltransferase (Q1CUW0; by sequence model)
- Helicobacter pylori (strain J99 / ATCC 700824) (Campylobacter pylori J99): plsX, Phosphate acyltransferase (Q9ZMN1; by sequence model)
- Helicobacter pylori (strain P12): plsX, Phosphate acyltransferase (B6JKD4; by sequence model)
- Helicobacter pylori (strain Shi470): plsX, Phosphate acyltransferase (B2US31; by sequence model)
- Heliobacterium modesticaldum (strain ATCC 51547 / Ice1): plsX, Phosphate acyltransferase (B0TGV6; by sequence model)
- Herminiimonas arsenicoxydans: plsX, Phosphate acyltransferase (A4G6T3; by sequence model)
- Herpetosiphon aurantiacus (strain ATCC 23779 / DSM 785 / 114-95): plsX, Phosphate acyltransferase (A9AYC1; by sequence model)
- Hydrogenovibrio crunogenus (strain DSM 25203 / XCL-2) (Thiomicrospira crunogena): plsX, Phosphate acyltransferase (Q31HR8; by sequence model)
- Hyphomonas neptunium (strain ATCC 15444): plsX, Phosphate acyltransferase (Q0C313; by sequence model)
- Idiomarina loihiensis (strain ATCC BAA-735 / DSM 15497 / L2-TR): plsX, Phosphate acyltransferase (Q5QZ38; by sequence model)
- Jannaschia sp. (strain CCS1): plsX, Phosphate acyltransferase (Q28RG0; by sequence model)
- Janthinobacterium sp. (strain Marseille) (Minibacterium massiliensis): plsX, Phosphate acyltransferase (A6SXP8; by sequence model)
- Klebsiella pneumoniae subsp. pneumoniae (strain ATCC 700721 / MGH 78578): plsX, Phosphate acyltransferase (A6T7F0; by sequence model)
- Klebsiella variicola (strain 342) (Klebsiella pneumoniae): plsX, Phosphate acyltransferase (B5XXI0; by sequence model)
- Koribacter versatilis (strain Ellin345): plsX, Phosphate acyltransferase (Q1IJ05; by sequence model)
- Lacticaseibacillus casei (strain BL23) (Lactobacillus casei): plsX, Phosphate acyltransferase (B3WEV8; by sequence model)
- Lacticaseibacillus paracasei (strain ATCC 334 / BCRC 17002 / CCUG 31169 / CIP 107868 / KCTC 3260 / NRRL B-441) (Lactobacillus paracasei): plsX, Phosphate acyltransferase (Q038I4; by sequence model)
- Lactiplantibacillus plantarum (strain ATCC BAA-793 / NCIMB 8826 / WCFS1) (Lactobacillus plantarum): plsX, Phosphate acyltransferase (Q88WK2; by sequence model)
- Lactobacillus acidophilus (strain ATCC 700396 / NCK56 / N2 / NCFM): plsX, Phosphate acyltransferase (Q5FJI7; by sequence model)
- Lactobacillus delbrueckii subsp. bulgaricus (strain ATCC 11842 / DSM 20081 / BCRC 10696 / JCM 1002 / NBRC 13953 / NCIMB 11778 / NCTC 12712 / WDCM 00102 / Lb 14): plsX, Phosphate acyltransferase (Q1G9J9; by sequence model)
- Lactobacillus delbrueckii subsp. bulgaricus (strain ATCC BAA-365 / Lb-18): plsX, Phosphate acyltransferase (Q049Q4; by sequence model)
- Lactobacillus gasseri (strain ATCC 33323 / DSM 20243 / BCRC 14619 / CIP 102991 / JCM 1131 / KCTC 3163 / NCIMB 11718 / NCTC 13722 / AM63): plsX, Phosphate acyltransferase (Q044F9; by sequence model)
- Lactobacillus helveticus (strain DPC 4571): plsX, Phosphate acyltransferase (A8YVV0; by sequence model)
- Lactobacillus johnsonii (strain CNCM I-12250 / La1 / NCC 533): plsX, Phosphate acyltransferase (Q74IP0; by sequence model)
- Lactococcus lactis subsp. cremoris (strain MG1363): plsX, Phosphate acyltransferase (A2RHF3; by sequence model)
- Lactococcus lactis subsp. cremoris (strain SK11): plsX, Phosphate acyltransferase (Q033D4; by sequence model)
- Lactococcus lactis subsp. lactis (strain IL1403) (Streptococcus lactis): plsX, Phosphate acyltransferase (Q9CJC7; by sequence model)
- Laribacter hongkongensis (strain HLHK9): plsX, Phosphate acyltransferase (C1DCE9; by sequence model)
- Latilactobacillus sakei subsp. sakei (strain 23K) (Lactobacillus sakei subsp. sakei): plsX, Phosphate acyltransferase (Q38XS5; by sequence model)
- Lawsonia intracellularis (strain PHE/MN1-00): plsX, Phosphate acyltransferase (Q1MS07; by sequence model)
- Legionella pneumophila (strain Corby): plsX, Phosphate acyltransferase (A5IBN4; by sequence model)
- Legionella pneumophila (strain Lens): plsX, Phosphate acyltransferase (Q5WWV6; by sequence model)
- Legionella pneumophila (strain Paris): plsX, Phosphate acyltransferase (Q5X5H3; by sequence model)
- Legionella pneumophila subsp. pneumophila (strain Philadelphia 1 / ATCC 33152 / DSM 7513): plsX, Phosphate acyltransferase (Q5ZVP8; by sequence model)
